EC 2.7.7.14, ethanolamine-phosphate cytidylyltransferase (SABIO-RK enzyme)
Other names: ET; CTP:ethanolamine-phosphate cytidylyltransferase; phosphorylethanolamine transferase; CTP-phosphoethanolamine cytidylyltransferase; phosphoethanolamine cytidylyltransferase; ethanolamine phosphate cytidylyltransferase
Class: Transferases > Transferring phosphorous-containing groups > Nucleotidyltransferases

Reactions measured:
- CTP + Ethanolamine phosphate <-> Diphosphate + CDPethanolamine
- CTP + (2-Aminoethyl)phosphonate <-> Diphosphate + CMP-2-aminoethylphosphonate